farnesyl diphosphate:isopentenyl diphosphate farnesyl cistransferase
KEGG reaction R05555

## Equation
trans,trans-Farnesyl diphosphate + Isopentenyl diphosphate <=> trans,trans,cis-Geranylgeranyl diphosphate + Diphosphate

## Compounds
Diphosphate (C00013, H4P2O7)
Isopentenyl diphosphate (C00129, C5H12O7P2)
trans,trans-Farnesyl diphosphate (C00448, C15H28O7P2)
trans,trans,cis-Geranylgeranyl diphosphate (C11356, C20H36O7P2)

## Substrate-product pairs
Isopentenyl diphosphate / trans,trans,cis-Geranylgeranyl diphosphate (RC00279)

## Enzymes
(EC 2.5.1.-)

## Cross-references
RHEA: 31282
